SUGP1: pathway-derived functional interactions
Reactome functional interaction network. Organism: Homo sapiens.

SUGP1 acts on [catalysis, same complex, shared input] CCAR1, CDC40, CHERP, DDX42, DDX46, DHX15, DNAJC8, PHF5A, PPP1R8, PUF60, RBM17, RBM5, SF3A1, SF3A2, SF3A3, SF3B1, SF3B2, SF3B3, SF3B4, SF3B5, SF3B6, SMNDC1, SNRPA1, SNRPB2, SNRPN, TCERG1, U2SURP.
SUGP1 acts on and is acted on by [catalysis, same complex, shared input] SNRPB, SNRPD1, SNRPD2, SNRPD3, SNRPE, SNRPF, SNRPG.
SUGP1 is functionally linked, without direction, to [same complex, shared input] ALYREF, DDX23, DDX5, DHX9, EFTUD2, FUS, GTF2F1, GTF2F2, HNRNPA1, HNRNPA2B1, HNRNPA3, HNRNPC, HNRNPD, HNRNPF, HNRNPH1, HNRNPH2, HNRNPK, HNRNPL, HNRNPM, HNRNPR, HNRNPU, HTATSF1, LUC7L3, NCBP1, NCBP2, PCBP1, PCBP2, POLR2A, POLR2B, POLR2C, POLR2D, POLR2E, POLR2F, POLR2G, POLR2H, POLR2I, POLR2J, POLR2K, POLR2L, PRPF40A, PRPF6, PRPF8, PTBP1, RBM10, RBM25, RBM39, RBM7, RBMX, SF1, SNRNP200, SNRNP40, SNRNP70, SNRPA, SNRPC, SRRM1, SRRM2, SRRT, SRSF1, SRSF10, SRSF11, SRSF12, SRSF2, SRSF3, SRSF4, SRSF5, SRSF6, SRSF7, SRSF8, SRSF9, TRA2B, TXNL4A, U2AF1, U2AF1L4, U2AF2, YBX1.
SUGP1 is functionally linked, without direction, to [same complex] AQR, BCAS2, BUD31, CD2BP2, CDC5L, CLP1, CPSF1, CPSF2, CPSF3, CPSF4, CPSF6, CPSF7, CRNKL1, CSTF1, CSTF2, CSTF2T, CSTF3, CTNNBL1, CWC15, CWC22, CWC25, CWC27, DHX16, DHX38, EIF4A3, ELAVL1, ELAVL2, FIP1L1, GPKOW, HNRNPA0, HNRNPUL1, HSPA8, ISY1, NUDT21, PABPN1, PAPOLA, PCF11, PLRG1, PPIE, PPIL1, PQBP1, PRCC, PRPF19, RBM22, RNPS1, SNW1, SYMPK, WBP11, WDR33, XAB2.
SUGP1 is functionally linked, without direction, to [shared input] DDX39B, IK, LSM2, LSM3, LSM4, LSM5, LSM6, LSM7, LSM8, MTREX, PPIH, PRP4K, PRPF3, PRPF31, PRPF4, RBM42, SART1, SMU1, SNRNP27, SNU13, USP39.